Drug: Agatolimod (USAN)
KEGG drug D08841

Properties:
* Formula: C236H326N70O133P23S23
* Exact mass: 7715.8439
* Mol weight: 7721.45
* Type: Antisense oligonucleotide

Efficacy:
* Antineoplastic, Toll-like receptor agonist

Targets:
* TLR9 (CD289)

Pathways of the targets:
* Toll-like receptor signaling pathway (hsa04620)

Classification:
* Target-based classification of drugs > Signaling molecules and receptors > Pattern recognition receptors > Toll-like receptors > TLR9 (CD289)

Comment:
* Oligonucleotide
* Chemical structure group: DG01428

Cross-references:
* CAS: 207623-20-9
* PubChem: 96025524
